Organism: Escherichia coli (strain K12)

Member: Aspartate ammonia-lyase, gene aspA (b4139), UniProt P0AC38, EC 4.3.1.1
  L-aspartate = fumarate + NH4(+) [RHEA:16601] PMID:1897995, PMID:2853974, PMID:33012071, PMID:4584395, PMID:8047016, PMID:8119980
  Regulation: Under nitrogen-limiting conditions, activity is regulated by a central regulator of nitrogen metabolism, GlnB, which interacts with AspA and stimulates its L-aspartate deaminase activity, but not the reverse amination reaction (PubMed:33012071). AspA exists in a pH-dependent equilibrium between a higher pH form that has an absolute requirement for a divalent metal ion and for substrate activation, and a low pH form that does not require activation by either substrate or metal ions (PubMed:1897995, PubMed:2853974, PubMed:4584395). The interconversion between these enzyme forms is observed near neutral pH, and the divalent metal ion is required for enzyme activity above pH 7 (PubMed:1897995, PubMed:2853974). Many different divalent metal ions are capable of activation, including Mg(2+), Mn(2+), Co(2+), Ca(2+), Zn(2+) and Cd(2+) (PubMed:1897995, PubMed:2853974, PubMed:4584395). At low substrate concentrations, activity is inhibited by K(+), whereas the activity is rather enhanced at high substrate concentrations (PubMed:4584395). Completely inhibited by EDTA or thiol reagents such as p-hydroxymercuribenzoate or DTNB (PubMed:4584395). Competitively inhibited by O-phospho-D-serine, D-malate and DL-2-amino-3-phosphonopropanoate (PubMed:2853974). Not inhibited by carbonyl reagents (PubMed:4584395).
  Function: Catalyzes the reversible conversion of L-aspartate to fumarate and ammonia (PubMed:1897995, PubMed:2853974, PubMed:33012071, PubMed:4584395, PubMed:8047016, PubMed:8119980). In the reverse reaction, consumption of fumarate is observed in the presence of not only NH4(+), but also hydroxylamine (NH(2)OH) (PubMed:1897995, PubMed:4584395). Is specific for L-aspartate and cannot use structural analogs of L-aspartate such as D-aspartate, DL-alpha-methylaspartate, DL-beta-methylaspartate, DL-threo-beta-hydroxy-aspartate, DL-erythro-beta-hydroxyaspartate, L-cysteate, L-alpha-aminobutyrate, L-asparagine, L-alanine or L-glutamate (PubMed:4584395). Represents the central enzyme for nitrogen assimilation from L-aspartate in E.coli (PubMed:33012071).
  Evidence for the pathway: curator inference (PMID:33012071)

Pathway: Amino-acid metabolism in Escherichia coli (strain K12).
